Ethanol Negatively Regulates Hepatic Differentiation of hESC by Inhibition of the MAPK/ERK Signaling Pathway In Vitro
Ethanol Negatively Regulates Hepatic Differentiation of hESC by Inhibition of the MAPK/ERK Signaling Pathway In Vitro . Wei Gao, et al. PLoS One. 2014;9(11):e112698. PMC4231066, F6

Model for effects of ethanol on the differentiation of hESC towards hepatocytes.

Automatic matches of the figure's words to Homo sapiens gene names (unchecked): FGF4, HGF, CCND1
